MNXR198331: 4-coumaroyl-CoA:flavonol-3-O-[beta-D-glucosyl-(1->2)-beta-D-glucoside] 6'''-O-4-coumaroyltransferase (incorrect)

Reaction: (E)-4-coumaroyl-CoA + a flavonol 3-O-beta-D-glucosyl-(1->2)-beta-D-glucosyl-(1->2)-beta-D-glucoside = CoA + a flavonol 3-O-[6-(4-coumaroyl)-beta-D-glucosyl-(1->2)-beta-D-glucosyl-(1->2)-beta-D-glucoside]
Mass and charge balanced.
Compounds:
- (E)-4-coumaroyl-CoA (MNXM1363816; chebi:85008), C30H38N7O18P3S, charge -4, SMILES CC(C)(COP(=O)([O-])OP(=O)([O-])OC[C@H]1O[C@@H](N2C=NC3=C2N=CN=C3N)[C@H](O)[C@@H]1OP(=O)([O-])[O-])[C@@H](O)C(=O)NCCC(=O)NCCSC(=O)/C=C/C1=CC=C(O)C=C1
- a flavonol 3-O-beta-D-glucosyl-(1->2)-beta-D-glucosyl-(1->2)-beta-D-glucoside (MNXM734131; chebi:52143), C33H31O18*9, charge 0, SMILES [*]C1=C([*])C([*])=C(C2=C(O[C@@H]3O[C@H](CO)[C@@H](O)[C@H](O)[C@H]3O[C@@H]3O[C@H](CO)[C@@H](O)[C@H](O)[C@H]3O[C@@H]3O[C@H](CO)[C@@H](O)[C@H](O)[C@H]3O)C(=O)C3=C(O2)C([*])=C([*])C([*])=C3[*])C([*])=C1[*]
- CoA (MNXM727276; chebi:57287), C21H32N7O16P3S, charge -4, SMILES CC(C)(COP(=O)([O-])OP(=O)([O-])OC[C@H]1O[C@@H](N2C=NC3=C2N=CN=C3N)[C@H](O)[C@@H]1OP(=O)([O-])[O-])[C@@H](O)C(=O)NCCC(=O)NCCS
- a flavonol 3-O-[6-(4-coumaroyl)-beta-D-glucosyl-(1->2)-beta-D-glucosyl-(1->2)-beta-D-glucoside] (MNXM731829; chebi:52268), C42H37O20*9, charge 0, SMILES [*]C1=C([*])C([*])=C(C2=C(O[C@@H]3O[C@H](CO)[C@@H](O)[C@H](O)[C@H]3O[C@@H]3O[C@H](CO)[C@@H](O)[C@H](O)[C@H]3O[C@@H]3O[C@H](COC(=O)/C=C/C4=CC=C(O)C=C4)[C@@H](O)[C@H](O)[C@H]3O)C(=O)C3=C(O2)C([*])=C([*])C([*])=C3[*])C([*])=C1[*]
EC numbers: 2.3.1.173 (flavonol-3-O-triglucoside O-coumaroyltransferase)

The same reaction in each source database:
- ModelSEED rxn17467 (4-coumaroyl-CoA:flavonol-3-O-[beta-D-glucosyl-(1->2)-beta-D-glucoside] 6'''-O-4-coumaroyltransferase (incorrect); 2.3.1.173-RXN.c; 4-coumaroyl-CoA:flavonol 3-O-[beta-D-glucosyl-(1->2)-beta-D-glucosyl-(1->2)-beta-D-glucoside] 6'''-O-4-coumaroyltransferase; flavonol-3-O-triglucoside O-coumaroyltransferase): 4-Coumaroyl-CoA + Flavonol-glucosyl-glucosyl-glucosides = CoA + Flavonol-cumaroyl-glucosides
